ATF4 (Homo sapiens): relations recorded in PhosphoSitePlus

ATF4 has its phosphorylation controlled by CSNK2A1 [PMID 23123191, 35077711]; CSNK2B [PMID 23123191, 35077711]; RET [PMID 25795775]; RPS6KA3 [PMID 15109498, 22052162, 23749302, 23975372].